MNXR99125: Fatty-acyl-ACP hydrolase

Reaction: acyl carrier protein + octanoate = Octanoyl-ACP (n-C8:0ACP) + H2O
Not balanced or not checked.
Compounds:
- acyl carrier protein (named as in the source reaction)
- octanoate (MNXM750; chebi:25646), C8H15O2, charge -1, SMILES CCCCCCCC(=O)[O-]
- Octanoyl-ACP (n-C8:0ACP) (MNXM90185; biggM:ocACP), C19H35N2O8PS*, charge -1, SMILES [*]OP(=O)([O-])OCC(C)(C)C(O)C(=O)NCCC(=O)NCCSC(=O)CCCCCCC
- H2O (WATER; mnx:WATER), H2O, charge 0, SMILES [H]O[H]
EC numbers: 3.1.2.21 (dodecanoyl-[acyl-carrier-protein] hydrolase)

The same reaction in each source database:
- BiGG FA80ACPHi (Fatty-acyl-ACP hydrolase): Acyl carrier protein + H+ + Octanoate (n-C8:0) = H2O H2O + Octanoyl-ACP (n-C8:0ACP)
- BiGG FA80ACPHi_1 (Fatty-acyl-ACP hydrolase (n-C8:0)): Acyl carrier protein + H+ + Octanoate (n-C8:0) = H2O H2O + Octanoyl-ACP (n-C8:0ACP)
